Causal activity model. Organism: Saccharomyces cerevisiae S288C.

Other statements:
- GBP2 (located in cytoplasmic stress granule) [PMID 33910495]

Gene products: GBP2

Model: enabled by GBP2 Scer